MNXR117214: protein O-GlcNAcase

Reaction: N-acetyl-D-glucosamine (MNXM1105935) + a [protein]-L-serine (MNXM728742) = an N-acetyl-beta-D-glucosaminyl-L-serine-[protein] (MNXM727790) + H2O (WATER)
Mass and charge balanced.
Compounds:
- N-acetyl-D-glucosamine (MNXM1105935; chebi:506227), C8H15NO6, charge 0, SMILES CC(=O)N[C@H]1C(O)O[C@H](CO)[C@@H](O)[C@@H]1O
- a [protein]-L-serine (MNXM728742; metacycM:Protein-L-serines), C3H5NO2*2, charge 0, SMILES [*]N[C@@H](CO)C([*])=O
- an N-acetyl-beta-D-glucosaminyl-L-serine-[protein] (MNXM727790; metacycM:Protein-N-acetyl-D-glucosamin-L-serine), C11H18N2O7*2, charge 0, SMILES [*]NC(CO[C@@H]1O[C@H](CO)[C@@H](O)[C@H](O)[C@H]1NC(C)=O)C([*])=O
- H2O (WATER; mnx:WATER), H2O, charge 0, SMILES [H]O[H]
EC numbers: 3.2.1.169 (protein O-GlcNAcase)

The same reaction in each source database:
- MetaCyc RXN-11892: an N-acetyl-beta-D-glucosaminyl-L-serine-[protein] + H2O => N-acetyl-D-glucosamine + a [protein]-L-serine
